MNXR182637: Digalactosyldiacylglycerol synthase

Reaction: UDP + 1-16:0-2-18:2-digalactosyldiacylglycerol = UDP-alpha-D-galactose + 1-18:3-2-16:1-monogalactosyldiacylglycerol
Not balanced or not checked.
Compounds:
- UDP (MNXM1102128; chebi:58223), C9H11N2O12P2, charge -3, SMILES O=C1C=CN([C@@H]2O[C@H](COP(=O)([O-])OP(=O)([O-])[O-])[C@@H](O)[C@H]2O)C(=O)N1
- 1-16:0-2-18:2-digalactosyldiacylglycerol (MNXM13868; metacycM:CPD-8163), C49H88O15, charge 0, SMILES CCCCC/C=C\C/C=C\CCCCCCCC(=O)O[C@H](COC(=O)CCCCCCCCCCCCCCC)CO[C@@H]1O[C@H](CO[C@@H]2O[C@H](CO)[C@H](O)[C@H](O)[C@H]2O)[C@H](O)[C@H](O)[C@H]1O
- UDP-alpha-D-galactose (MNXM1104754; chebi:66914), C15H22N2O17P2, charge -2, SMILES O=C1C=CN([C@@H]2O[C@H](COP(=O)([O-])OP(=O)([O-])O[C@H]3O[C@H](CO)[C@H](O)[C@H](O)[C@H]3O)[C@@H](O)[C@H]2O)C(=O)N1
- 1-18:3-2-16:1-monogalactosyldiacylglycerol (MNXM7980; metacycM:CPD-8076), C43H74O10, charge 0, SMILES CC/C=C\C/C=C\C/C=C\CCCCCCCC(=O)OC[C@H](CO[C@@H]1O[C@H](CO)[C@H](O)[C@H](O)[C@H]1O)OC(=O)CCCCC/C=C\CCCCCCCC
EC numbers: 2.4.1.241 (digalactosyldiacylglycerol synthase)

The same reaction in each source database:
- ModelSEED rxn38947 (Digalactosyldiacylglycerol synthase; RXN-1225.c.chlamyexp.CPD-8076_CPD-8163): UDP-galactose + 4 H+ + 1-(9Z,12Z,15Z-octadecatrienoyl)-2-(7Z-hexadecenoyl)-3-O-beta-D-galactosyl-sn-glycerol = UDP + 1-16:0-2-18:2-digalactosyldiacylglycerol
